A KEGG ortholog group

Functional classification:
* KEGG Orthology (KO) > Brite Hierarchies > Protein families: genetic information processing > Ubiquitin system
* Ubiquitin system > Ubiquitin ligases (E3) > Multi subunit type E3 > Cul3 complex > Adoptor and target recognizing subunit (BTB)

Name of this ortholog: kelch-like protein 25/37 (ectoderm-neural cortex protein)
KEGG ortholog K10462
Symbol: KLHL25_37, ENC1, ENC2

Genes in model organisms:
* Homo sapiens (human): KLHL25, ENC1
* Mus musculus (house mouse): Enc1, Klhl25
* Rattus norvegicus (rat): Klhl25, Enc1
* Danio rerio (zebrafish): enc3, klhl25, enc1

References:
* Wang XJ and Zhang DD. Ectodermal-neural cortex 1 down-regulates Nrf2 at the translational level. PLoS One 4:e5492 (2009) doi:10.1371/journal.pone.0005492
